tutorial_p53Mdm2 (GINsim logical model, repository sybila/biodivine-boolean-models)

Publication: PMID 19233211

This model is an adapted version of the logical model of the p53-mdm2 network described in Fig. 5a of Abou-Jaoudé et al. [1].

The regulatory graph describes the interactions between protein p53, the ubiquitin ligase Mdm2 in its nuclear and cytoplasmic forms, and DNA damage. It relies on  biological data taken from literature.

In short, the nuclear component of Mdm2 down-regulates the level of active p53. This occurs both by accelerating p53 degradation through ubiquitination and by blocking the transcriptional activity of p53.

Protein p53 plays a dual role. It activates the expression of Mdm2 thereby up-regulating the level of cytoplasmic Mdm2, and down-regulates the level of nuclear Mdm2 by inhibiting Mdm2 nuclear translocation through inactivation of the kinase Akt.

DNA damage has a negative influence on the level of nuclear Mdm2, by accelerating its degradation through ATM-mediated phosphorylation and auto-ubiquitination. 

Damage-induced Mdm2 destabilization enables p53 to accumulate and remain active.

Finally, high levels of p53 promote damage repair by inducing the synthesis of DNA repair proteins.


Species
- p53: levels 0-2. Ternary component (0, 1, 2) deonting p53 activity.  Nuclear Mdm2 inhibits the activity of p53 by accelerating its degradation through ubiquitination [1,2,3] and by blocking its transcriptional activity [4,5,6,7,8]  Mdm2-mediated p53 ubiquitination takes place in the nucleus in a complex with the p300/CREB- binding protein (CBP) transcriptional coactivator proteins, serving as a scaffolding [9].
- Mdm2cyt: levels 0-2. Mdm2cyt = cytoplasmic Mdm2  Multileveled component (0, 1, 2).  Mdm2 gene has a p53-independant basal expression [2,3].  p53 upregulates the level of cytoplasmic Mdm2 by activating the transcription of gene Mdm2 [4,5].  We assume that cytoplasmic Mdm2 is activated by high levels of p53.
- Mdm2nuc: levels 0-1. Mdm2nuc = nuclear Mdm2  p53 down-regulates the level of nuclear Mdm2 by inhibiting Mdm2 nuclear translocation through inactivation of the kinase Akt [2,3,4].  DNA damage has a negative influence on the level of Mdm2, by accelerating its degradation through ATM-mediated phosphorylation and auto-ubiquitination [5,6].   Following Ciliberto et al. model [7], we assume that DNA damage accelerates only the degradation of nuclear Mdm2.  We assume that nuclear Mdm2 is inhibited by low levels of p53.
- DNAdam: levels 0-1. Component representing DNA damage  High levels of p53 promote damage repair by inducing the synthesis of DNA repair proteins [1,2,3,4].

Logical rules
- p53: level 2 if not Mdm2nuc; otherwise 0
   inputs: Mdm2nuc (inhibits)
   PMID 16455486, PMID 9153395, PMID 10723139, PMID 8529093, PMID 17170761, PMID 1535557
- Mdm2cyt: level 2 if p53; level 1 if not p53; otherwise 0
   inputs: p53 (activates)
   PMID 23973961, PMID 10688649, PMID 8440237, PMID 10065155
- Mdm2nuc: level 1 if Mdm2cyt:2 or (Mdm2cyt:1 and not p53 and not DNAdam); otherwise 0
   inputs: DNAdam (inhibits), Mdm2cyt (regulates), p53 (inhibits)
   PMID 11850850, PMID 12217521, PMID 11545734, PMID 15029243, PMID 15684615, PMID 15725723
- DNAdam: level 1 if DNAdam and not p53; otherwise 0
   inputs: DNAdam (activates), p53 (inhibits)
   PMID 12967652, PMID 16543940, PMID 10716425, PMID 10359074